GNL3L (guanine nucleotide binding protein-like 3 (nucleolar)-like)
Signalling relations curated in SPIKE. Organism: Homo sapiens.

Interacts with: LDOC1 (IP) [PMID 16189514]